menth-8-en-2-ol:NAD+ oxidoreductase
KEGG reaction R06378

## Equation
(1R,2S,4R)-Neo-dihydrocarveol + NAD+ <=> (1R,4R)-Dihydrocarvone + NADH + H+

## Compounds
* NAD+ (C00003, C21H28N7O14P2)
* NADH (C00004, C21H29N7O14P2)
* H+ (C00080, H)
* (1R,2S,4R)-Neo-dihydrocarveol (C11397, C10H18O)
* (1R,4R)-Dihydrocarvone (C11398, C10H16O)

## Substrate-product pairs
* NAD+ / NADH (RC00001)
* (1R,2S,4R)-Neo-dihydrocarveol / (1R,4R)-Dihydrocarvone (RC00154)

## Pathways
* Limonene degradation (map00903)
* Degradation of aromatic compounds (map01220)

## Enzymes
* dihydrocarveol dehydrogenase (EC 1.1.1.296)
